E2 and CTNNB1 signals in the oviductal ciliated and secretory epithelial cells regulating embryo transport
Estrogen receptor α is required for oviductal transport of embryos. Shuai Li, et al. FASEB J. 2017 Apr;31(4):1595-1607. PMC5349796, F7

Working model illustrates E2 and CTNNB1 signals in the oviductal ciliated (blue) and secretory (orange) epithelial cells regulating embryo transport. A) In the presence of ESR1, WNT/CTNNB1 is normally expressed, leads to a normal embryo transport, regardless of ESR2 expression in the ciliated epithelial cells. B) In the absence of ESR1, expression of WNT/CTNNB1, Kif9, Foxj1 are aberrantly expressed, ciliary length and beating are altered, causing impaired embryo transport. C) In the presence of ESR1, ex vivo attenuation of WNT/CTNNB1 signals in oviductal epithelial cells disrupts embryo transport, indicating that the WNT/CTNNB1 pathway is a potential downstream mediator of E2-regulation of embryo transport through the oviduct. D) Loss of CTNNB1 specifically in the ciliated epithelial cells does not affect oviductal embryo transport, indicating that E2 modulates WNT/CTNNB1 signals in secretory epithelial cells, and also acts through the noncanonical WNT signaling pathway or other downstream pathways in the ciliated epithelial cells, to control the embryo transport.

Candidate Homo sapiens genes, from OCR of the figure and alias matching: ESR1, CTNNB1, KIF9, FOXJ1, ESR2
Candidate Mus musculus genes, from OCR of the figure and alias matching: Esr1, Ctnnb1, Kif9, Foxj1, Esr2
